MNXR189400: reaction in the MetaNetX namespace

Reaction: AH2 + fumarate = succinate + A
Not balanced or not checked.

The same reaction in each source database:
- Rhea 16357: succinate + A = fumarate + AH2
